# HACE1
Type: protein
Organism: Homo sapiens
Identifier: Q8IYU2
Protein name: E3 ubiquitin-protein ligase HACE1

Targets:
HACE1 destabilizes CCND1 by ubiquitination. PMID 17694067
HACE1 destabilizes OPTN by ubiquitination. PMID 25026213
HACE1 down-regulates the quantity of RAC1 by ubiquitination at Lys147. PMID 23864022
HACE1 destabilizes RAC1 by ubiquitination. PMID 22036506